Bioinformatics analysis by String
Differential Proteomic Analysis of the Pancreas of Diabetic db/db Mice Reveals the Proteins Involved in the Development of Complications of Diabetes Mellitus. Victoriano Pérez-Vázquez, et al. Int J Mol Sci. 2014 Jun;15(6):9579-9593. PMC4100111, F3

Bioinformatics analysis by String. The list of the identified proteins was subjected to String (v. 9.05) analysis to reveal functional interactions between the deregulated proteins. Each node represents a protein, and each edge represents an interaction. The original graphic output was modified to fit the proteins, according to their classification under the gene ontology descriptor “Biological Process”: proteolysis (confined within the red circle), glucose catabolic process (confined within the black circle) and tumor necrosis factor-mediated signaling pathway (confined within the blue circle) as revealed by the DAVID (v. 6.7) annotation system.

Candidate Homo sapiens genes, from OCR of the figure and alias matching: PRDX4, OXTR, KRT8, KRT18, CPA2, CTRB1, NPLOC4, VCP, PRSS3, CPB1, DNPEP, UBXN6, HSP90B1, PGAM1, PGK1, PGLS, MYG1
